3,3'-disulfanediyldipropannoate degradation

4 reactions in ModelSEED biochemistry, ordered through shared intermediates.

1. unnamed reaction (rxn40984): NAD + 2 3-mercaptopropanoic acid <=> NADH + H+ + 3,3'-disulfanediyldipropannoate. dG'0 5.3 +/- 0.5 kcal/mol (eQuilibrator)
2. unnamed reaction (rxn46795): O2 + 3-mercaptopropanoic acid => H+ + 3-sulfinopropanoate
3. unnamed reaction (rxn46435): ATP + CoA + 3-sulfinopropanoate <=> ADP + Phosphate + 3-sulfinopropanoyl-CoA. dG'0 -0.5 +/- 0.4 kcal/mol (eQuilibrator)
4. unnamed reaction (rxn44108): H2O + 3-sulfinopropanoyl-CoA => Sulfite + Propionyl-CoA. EC 3.13.1.4

Classes: Sulfur Compound Metabolism; Inorganic Nutrient Metabolism; Degradation/Utilization/Assimilation